One subsystem of iEC1344_C, a genome-scale metabolic model of Escherichia coli C: 14 reactions and 14 genes.
The model file names no subsystems; reactions are grouped by the subsystem or pathway that their identifiers have in BiGG, VMH, KEGG or MetaCyc, so a group may be only a fragment of its pathway.

- S-Adenosyl-L-homocysteine + H2O -> Adenine + S-Ribosyl-L-homocysteine in the cytosol. S-adenosylhomocysteine nucleosidase (EC 3.2.2.9), encoded by Mtn [locus_718].
- S-Ribosyl-L-homocysteine -> 4,5-dihydroxy-2,3-pentanedione + L-Homocysteine in the cytosol. S-ribosylhomocysteine cleavage enzyme (EC 4.4.1.21), encoded by LuxS [locus_3184].
- 4,5-dihydroxy-2,3-pentanedione -> (2R,4S)-2-methyl-2,4-dihydroxydihydrofuran-3-one in the cytosol. 4,5-dihydroxy-2,3-pentanedione cyclization (spontaneous), spontaneous (no gene).
- H2O + (2R,4S)-2-methyl-2,4-dihydroxydihydrofuran-3-one -> (2R,4S)-2-methyl-2,3,3,4-tetrahydroxytetrahydrofuran in the cytosol. (2R,4S)-2-methyl-2,3,3,4-tetrahydroxytetrahydrofuran synthesis (spontaneous), spontaneous (no gene).
- 4,5-dihydroxy-2,3-pentanedione -> H2O + 4-hydroxy-5-methyl-3(2H)-furanone in the cytosol. 4,5-dihydroxy-2,3-pentanedione cyclization (spontaneous), spontaneous (no gene).
- 5-Methyltetrahydrofolate + L-Homocysteine -> H+ + L-Methionine + 5,6,7,8-Tetrahydrofolate in the cytosol. Methionine synthase (EC 2.1.1.13), encoded by MetH [locus_3971] or MetE [locus_2817].
- ATP + H2O + L-Methionine -> S-Adenosyl-L-methionine + Phosphate + Diphosphate in the cytosol. Methionine adenosyltransferase (EC 2.5.1.6), encoded by MetK [locus_1765].
- Hydrogen peroxide + L-Methionine -> H2O + L-Methionine Sulfoxide in the cytosol. Methionine oxidation (spontaneous), spontaneous (no gene).
- L-Methionine Sulfoxide + Reduced thioredoxin -> H2O + L-Methionine + Oxidized thioredoxin in the cytosol. L-methionine-S-oxide reductase (EC 1.8.4.14, 1.8.4.13), encoded by (MsrA [locus_518] and TrxC [locus_4113]) or (MsrA [locus_518] and TrxA [locus_2768]) or (BisC [locus_4150] and TrxC [locus_4113]) or (BisC [locus_4150] and TrxA [locus_2768]).
- Hydrogen peroxide + L-Methionine -> H2O + L-methionine-R-sulfoxide in the cytosol. Methionine oxidation 2 (spontaneous), spontaneous (no gene).
- L-methionine-R-sulfoxide + Reduced thioredoxin -> H2O + L-Methionine + Oxidized thioredoxin in the cytosol. L-methionine-R-sulfoxide reductase (EC 1.8.4.14), encoded by (MsrB [locus_2572] and TrxC [locus_4113]) or (MsrB [locus_2572] and TrxA [locus_2768]).
- L-Homoserine + Succinyl-CoA -> CoA + O-Succinyl-L-homoserine in the cytosol. Homoserine O-succinyltransferase (EC 2.3.1.46), encoded by MetA [locus_3963].
- L-Cysteine + O-Succinyl-L-homoserine -> L-Cystathionine + H+ + Succinate in the cytosol. O-succinylhomoserine lyase (L-cysteine) (EC 2.5.1.48), encoded by MetB [locus_2073].
- L-Cystathionine + H2O -> L-Homocysteine + Ammonium + Pyruvate in the cytosol. Cystathionine b-lyase (EC 4.4.1.8), encoded by MalY [locus_1907] or MetC [locus_1003].

Subsystem: Methionine Metabolism